Pathway: chorismate biosynthesis
Organism: Xylella fastidiosa (strain M12)

Class: Metabolic intermediate biosynthesis

Sub-pathway: chorismate from D-erythrose 4-phosphate and phosphoenolpyruvate
Step 2 of 7: 3-dehydroquinate synthase, gene aroB (Xfasm12_0691), UniProt B0U6C7, EC 4.2.3.4
  7-phospho-2-dehydro-3-deoxy-D-arabino-heptonate = 3-dehydroquinate + phosphate [RHEA:21968]
  Cofactors: Co(2+), Zn(2+), NAD(+)
  Location: Cytoplasm
  Function: Catalyzes the conversion of 3-deoxy-D-arabino-heptulosonate 7-phosphate (DAHP) to dehydroquinate (DHQ).
  Evidence for the pathway: by sequence model
Step 4 of 7: Shikimate dehydrogenase (NADP(+)), gene aroE (Xfasm12_1685), UniProt B0U410, EC 1.1.1.25
  shikimate + NADP(+) = 3-dehydroshikimate + NADPH + H(+) [RHEA:17737]
  Evidence for the pathway: by sequence model
Step 5 of 7: Shikimate kinase, gene aroK (Xfasm12_0692), UniProt B0U6C8, EC 2.7.1.71
  shikimate + ATP = 3-phosphoshikimate + ADP + H(+) [RHEA:13121]
  Cofactors: Mg(2+)
  Location: Cytoplasm
  Evidence for the pathway: by sequence model
Step 7 of 7: Chorismate synthase, gene aroC (Xfasm12_0722), UniProt B0U6K0, EC 4.2.3.5
  5-O-(1-carboxyvinyl)-3-phosphoshikimate = chorismate + phosphate [RHEA:21020]
  Cofactors: FMNH2
  Function: Catalyzes the anti-1,4-elimination of the C-3 phosphate and the C-6 proR hydrogen from 5-enolpyruvylshikimate-3-phosphate (EPSP) to yield chorismate, which is the branch point compound that serves as the starting substrate for the three terminal pathways of aromatic amino acid biosynthesis. This reaction introduces a second double bond into the aromatic ring system.
  Evidence for the pathway: by sequence model
